Reaction: 3'-L-Phenylalanyl-gemcitabine (MNXM166060) + H2O (WATER) = gemcitabine (MNXM18032) + L-phenylalanine (MNXM741664)
Not balanced or not checked.

The same reaction in each source database:
- SABIO-RK: H2O + 3'-L-Phenylalanyl-gemcitabine = L-Phenylalanine + Gemcitabine

Names: carboxylesterase
EC numbers: 3.1.1.1 (carboxylesterase)
Source identifiers: SABIO-RK 12424
MetaNetX MNXR131314
